Transcription factor: Id2 (inhibitor of DNA binding 2)
Species: Mus musculus
Database: TRRUST v2
Content: regulatory links found by sentence-based text mining and checked by hand

Repressed targets (9):
- Bglap2 (bone gamma-carboxyglutamate protein 2): PMID 18287524
- Il10 (interleukin 10): PMID 24723679
- Spi1 (Spi-1 proto-oncogene): PMID 15616565
- Runx2 (runt related transcription factor 2): PMID 18287524
- Col1a2 (collagen, type I, alpha 2): PMID 16126788
- Tpt1 (tumor protein, translationally-controlled 1): PMID 16428453
- Tcf3 (transcription factor 3): PMID 15663361
- Ccna2 (cyclin A2): PMID 10891368
- Alpl (alkaline phosphatase, liver/bone/kidney): PMID 18287524

Targets, direction not stated (2):
- Zbtb16 (zinc finger and BTB domain containing 16): PMID 19723763
- Lipe (lipase E, hormone sensitive type): PMID 16234270
